Tex11 (MGI:MGI:1933237)
Organism: Mus musculus
Type: Gene Ontology causal activity model

Annotated activities:
- Tex11 acts causally upstream of or within chiasma assembly (occurs in spermatocyte) [mutant phenotype: PMID 18316482]
- Tex11 acts causally upstream of or within synaptonemal complex assembly (occurs in spermatocyte) [mutant phenotype: PMID 18316482]
- Tex11 acts causally upstream of or within negative regulation of apoptotic process [mutant phenotype: PMID 18316482]
- Tex11 acts causally upstream of or within male meiotic nuclear division (occurs in spermatocyte) [mutant phenotype: PMID 18316482]
- Tex11 acts causally upstream of or within male gonad development (results in development of testis) [mutant phenotype: PMID 18316482]
- Tex11 acts causally upstream of or within male meiosis chromosome segregation (occurs in spermatocyte) [mutant phenotype: PMID 18316482]
- Tex11 acts causally upstream of or within resolution of meiotic recombination intermediates (occurs in spermatocyte) [mutant phenotype: PMID 18316482]
- Tex11 acts causally upstream of or within fertilization [mutant phenotype: PMID 18316482]
- Tex11 has protein binding; input Sycp2 [physical interaction: PMID 18316482]
Other statements:
- Tex11 (located in central element (part of spermatocyte)) [direct assay: PMID 18316482]
- Tex11 (located in condensed nuclear chromosome (part of oocyte)) [direct assay: PMID 18316482]
- Tex11 (located in condensed nuclear chromosome (part of spermatocyte)) [direct assay: PMID 18316482]